EC 5.3.99.13: 4'-phospho-dehydrooxetanocin synthase

Class: Isomerases (EC 5.-.-.-) > Intramolecular oxidoreductases (EC 5.3.-.-) > Other intramolecular oxidoreductases (EC 5.3.99.-)
Reaction catalysed:
- dAMP + S-adenosyl-L-methionine = 4'-phospho-dehydrooxetanocin + 5'-deoxyadenosine + L-methionine + H(+)
Rhea reactions: dAMP + S-adenosyl-L-methionine = 4'-phospho-dehydrooxetanocin + 5'-deoxyadenosine + L-methionine + H(+) (RHEA:81407)
Comments:
- The enzyme is a B12-dependent radical SAM (AdoMet) enzyme involved in the biosynthesis of oxetanocin A.
- The enzyme catalyzes an oxidative ring contraction, forming an oxetane aldehyde.
- The reaction requires S-adenosyl-L-methionine, a cobalamin cofactor, and a reductant (the reductant does not show in the overall reaction because it is being restored during the cycle).
- The reaction is initiated by formation of 5'-deoxyadenosin-5'-yl radical, which then abstracts a hydrogen atom from C2'.
- The enzyme is also able to catalyze the radical mediated, stereoselective C2'-methylation of dAMP.
Cofactors recorded on its proteins: [4Fe-4S] cluster (1), cob(II)alamin (1)

Swiss-Prot proteins (1 in 1 organisms):
- Priestia megaterium (Bacillus megaterium): oxsB (O24770)
